Heme A biosynthesis in Rhizobium rhizogenes (strain K84 / ATCC BAA-868) (Agrobacterium radiobacter)

Class: Porphyrin-containing compound metabolism

Sub-pathway: heme A from heme O
Step 1 of 1: Heme A synthase, gene ctaA (Arad_1800), UniProt B9JD11, EC 1.17.99.9
  Fe(II)-heme o + 2 A + H2O => Fe(II)-heme a + 2 AH2 [RHEA:63388]
  Cofactors: heme b
  Location: Cell membrane; Multi-pass membrane protein
  Evidence for the pathway: by sequence model
